SynGO synapse annotation of Chrna4
Organism: Rattus norvegicus
Type: Gene Ontology causal activity model
Rationale: Spontaneous miniature fast postsynaptic currents (Fig.3, Table 1) and locally evoked EPSCs (Fig.5, Table 2) mediated by ACh (other transmitters and muscarinic ACh receptors were blocked) are mediated by alpha4beta2 and alpha7 nAChR subtypes. This is tested via sensivity for, respectively, DHβE and MLA.. Experimental description: Tissues are form rat species: "After decapitation of young Wistar strain rats (10-20 days old),"

Annotated activities:
1. transmitter-gated monoatomic ion channel activity involved in regulation of postsynaptic membrane potential, enabled by Chrna4 [patch-clamp recording, pharmacological assay: PMID 15044058]
   occurs in: cholinergic synapse (part of striatum) [PMID 15044058]

Gene products: Chrna4